# Phenindione Action Pathway (SMP0000655, PW000631)

Organism: Homo sapiens
Category: Metabolite Pathway / Drug Action

## Description
Phenindione is a medication that is used as an anticoagulant. Anticoagulants are drugs that prevent the blood from coagulating and creating blood clots. It is used to treat a variety of conditions, including cerebral and pulmonary embolisms, as well as cardiomyopathy. Phenindione works by thinning the blood, which is done through the antagonization of vitamin K. This antagonization is needed to create the factors that cause clotting in the liver. Phenindione resembles warfarin action-wise, but warfarin is preferentially used as there have been more instances in hypersensitivity in phenindione patients.

## Reactions and transport
1. Coagulation factor V (F5) => Coagulation factor V (F5) (the change is not specified); catalyst: Prothrombin (F2); EC 3.4.21.5; in Extracellular Space
2. Coagulation factor VIII (F8) => Coagulation factor VIII (F8) (the change is not specified); catalyst: Prothrombin (F2); EC 3.4.21.5; in Extracellular Space
3. Coagulation factor X (F10) => Coagulation factor X (F10) (the change is not specified); catalyst: Tenase complex (F8, F9), Tissue factor:Coagulation factor VIIa (F7, F3); EC 3.4.21.22; in Extracellular Space
4. Prothrombin (F2) => Prothrombin (F2) (the change is not specified); in Extracellular Space
5. Coagulation factor XI (F11) => Coagulation factor XI (F11) (the change is not specified); catalyst: Coagulation factor XII (F12); EC 3.4.21.38
6. Coagulation factor IX (F9) => Coagulation factor IX (F9) (the change is not specified); catalyst: Coagulation factor XI (F11); EC 3.4.21.27; in Extracellular Space
7. Plasminogen (PLG) => Plasminogen (PLG) (the change is not specified); catalyst: Tissue-type plasminogen activator (PLAT); EC 3.4.21.68; in Extracellular Space
8. Fibrinogen (FGA, FGB, FGG) => Fibrin (loose) (FGA, FGB, FGG); catalyst: Prothrombin (F2); EC 3.4.21.5; in Extracellular Space
9. Fibrin (loose) (FGA, FGB, FGG) => Fibrin (mesh) (FGA, FGB, FGG); catalyst: Coagulation factor XIIIa (F13B, F13A1); EC 2.3.2.13; in Extracellular Space
10. Fibrin (mesh) (FGA, FGB, FGG) => Fibrin degradation products (FGA, FGB, FGG); catalyst: Plasminogen (PLG); EC 3.4.21.7; in Extracellular Space
11. Precursors of Prothrombin and coagulation factors VII, IX, ad X (F2) => Prothrombin and coagulation factors VII, IX and X (F2); catalyst: Vitamin K-dependent gamma-carboxylase (GGCX); EC 4.1.1.90; in Extracellular Space
12. Transport: Prothrombin and coagulation factors VII, IX and X (F2) => Prothrombin and coagulation factors VII, IX and X (F2)
13. Vitamin K1 2,3-epoxide => Reduced Vitamin K (phylloquinone); catalyst: Vitamin K epoxide reductase complex subunit 1 (VKORC1); EC 1.1.4.1
14. Reduced Vitamin K (phylloquinone) => Vitamin K1 2,3-epoxide; catalyst: Vitamin K-dependent gamma-carboxylase (GGCX); EC 4.1.1.90

## Regulation
Activation (+): Collagen alpha-1(I) chain (COL1A1) [Extracellular Space]; Coagulation factor XII (F12) [Extracellular Space]; XII activated to XIIa by Collagen
Activation (+): Coagulation factor XII (F12) [Extracellular Space]; XII activated to XIIa by Plasma kallikrein; Plasma kallikrein (KLKB1) [Extracellular Space]
Activation (+): Coagulation factor XII (F12) [Extracellular Space]; Plasma prekallikrein activated to Plasma kallikrein by XIIa; Plasma kallikrein (KLKB1) [Extracellular Space]; Plasma kallikrein (KLKB1)
Activation (+): Coagulation factor XIII B chain (F13B); Coagulation factor XIIIa (F13B, F13A1); Coagulation factor XIII A chain (F13A1); Coagulation factor XIII A and B activate to Coagulation factor XIIIa
Activation (+): Tissue factor:Coagulation factor VIIa (F7, F3); Coagulation factor VII (F7); Tissue factor (F3); Activate Coagulatin factor VII to VIIa by binding to Tissue Factor

## Linked pathways
Phenindione inhibition of Vitamin K epoxide reductase complex subunit 1 via Phenindione, Vitamin K epoxide reductase complex subunit 1; XII activated to XIIa by Collagen; XII activated to XIIa by Plasma kallikrein; Plasma prekallikrein activated to Plasma kallikrein by XIIa; Activate Coagulatin factor VII to VIIa by binding to Tissue Factor; Coagulation factor XIII A and B activate to Coagulation factor XIIIa

## Proteins
Coagulation factor V (F5, P12259); Fibrinogen gamma chain (FGG, P02679); Coagulation factor VIII (F8, P00451); Coagulation factor IX (F9, P00740); Tissue factor (F3, P13726); Collagen alpha-1(I) chain (COL1A1, P02452); Plasminogen (PLG, P00747); Coagulation factor X (F10, P00742); Vitamin K epoxide reductase complex subunit 1 (VKORC1, Q9BQB6); Coagulation factor VII (F7, P08709); Coagulation factor XII (F12, P00748); Coagulation factor XIII A chain (F13A1, P00488); Precursors of Prothrombin and coagulation factors VII, IX, ad X (F2, P00734); Prothrombin and coagulation factors VII, IX and X (F2, P00734); Coagulation factor XI (F11, P03951); Prothrombin (F2, P00734); Plasma kallikrein (KLKB1, P03952); Tissue-type plasminogen activator (PLAT, P00750); Coagulation factor XIII B chain (F13B, P05160); Fibrinogen alpha chain (FGA, P02671); Fibrinogen beta chain (FGB, P02675); Vitamin K-dependent gamma-carboxylase (GGCX, P38435)

## Metabolites
Phenindione; Reduced Vitamin K (phylloquinone); Vitamin K1 2,3-epoxide

## References
PMID 17139284, PMID 17016423, PMID 9465843, PMID 11752352, PMID 14765194, PMID 20946155, PMID 14765195, PMID 2888762, PMID 15372022, PMID 3754331, PMID 9443882, PMID 2843432, PMID 2339700, PMID 3521732, PMID 11031105